Organism: Homo sapiens
Source: Almen2009, functional category of intercellular communication
Parent category: receptor

Members (349):
OR10A2, OR10A3, OR10A6, OR10A7, OR10AD1, OR10AG1, OR10C1, OR10D3, OR10D4P, OR10G2, OR10G3, OR10G6, OR10G7, OR10H1, OR10H2, OR10H3, OR10H4, OR10H5, OR10J1, OR10J3, OR10J4, OR10J6P, OR10K1, OR10K2, OR10Q1, OR10R2, OR10T2, OR10V1, OR10X1, OR10Z1, OR11A1, OR11G2, OR11H1, OR11H12, OR11H2, OR11H4, OR11H6, OR11H7, OR11L1, OR12D2, OR12D3, OR13A1, OR13C2, OR13C3, OR13C4, OR13C5, OR13C6P, OR13C8, OR13C9, OR13D1
OR13F1, OR13G1, OR13H1, OR13J1, OR14A2, OR14C36, OR14I1, OR14J1, OR14L1, OR1A1, OR1A2, OR1B1, OR1C1, OR1D2, OR1E1, OR1E3, OR1F1, OR1F12P, OR1F2P, OR1I1, OR1J1, OR1J4, OR1K1, OR1L1, OR1L3, OR1L4, OR1L6, OR1L8, OR1M1, OR1N2, OR1P1, OR1Q1, OR1S1, OR1S2, OR2A1, OR2A12, OR2A2, OR2A25, OR2A4, OR2A5, OR2A7, OR2AE1, OR2AG1, OR2AG2, OR2AK2, OR2AP1, OR2AT4, OR2B11, OR2B2, OR2B3
OR2B6, OR2C1, OR2D2, OR2D3, OR2F1, OR2F2, OR2G6, OR2H1, OR2H2, OR2I1, OR2J1, OR2J2, OR2J3, OR2L13, OR2L2, OR2L3, OR2L5, OR2L8, OR2M2, OR2M3, OR2M4, OR2M5, OR2M7, OR2S2, OR2T1, OR2T10, OR2T11, OR2T12, OR2T2, OR2T27, OR2T29, OR2T3, OR2T33, OR2T4, OR2T5, OR2T6, OR2T8, OR2V1, OR2V2, OR2W1, OR2W3, OR2W5P, OR2W6P, OR2Y1, OR2Z1, OR3A2, OR3A3, OR3A4P, OR4A16, OR4A4P
OR4A5, OR4A8, OR4B1, OR4C11, OR4C16, OR4C45, OR4C46, OR4C6, OR4D1, OR4D10, OR4D11, OR4D2, OR4D5, OR4D6, OR4D9, OR4E1, OR4E2, OR4F17, OR4F21, OR4F3, OR4F4, OR4F5, OR4F6, OR4K1, OR4K13, OR4K14, OR4K15, OR4K2, OR4K5, OR4L1, OR4M1, OR4M2, OR4N2, OR4N4, OR4N5, OR4Q2, OR4Q3, OR4S1, OR4S2, OR4X1, OR4X2, OR51A2, OR51A4, OR51A7, OR51B2, OR51B4, OR51B5, OR51B6, OR51D1, OR51F1
OR51F2, OR51G1, OR51G2, OR51H1, OR51I1, OR51I2, OR51J1, OR51L1, OR51Q1, OR51S1, OR51V1, OR52A1, OR52A4P, OR52A5, OR52B2, OR52B4, OR52B6, OR52D1, OR52E1, OR52E2, OR52E4, OR52E8, OR52H1, OR52I1, OR52I2, OR52J3, OR52K1, OR52L1, OR52L2P, OR52M1, OR52N1, OR52N2, OR52N4, OR52N5, OR52P1, OR52Z1P, OR56A1, OR56A3, OR56A5, OR56B1, OR56B2, OR56B4, OR5A1, OR5A2, OR5AC1, OR5AL1, OR5AN1, OR5AR1, OR5AS1, OR5AU1
OR5B12, OR5B17, OR5B2, OR5B21, OR5B3, OR5D13, OR5D14, OR5D16, OR5F1, OR5G3, OR5H1, OR5H15, OR5H2, OR5H6, OR5I1, OR5J2, OR5K2, OR5K3, OR5K4, OR5L1, OR5L2, OR5M1, OR5M10, OR5M11, OR5M8, OR5M9, OR5P2, OR5P3, OR5T1, OR5T2, OR5T3, OR5V1, OR5W2, OR6A2, OR6B1, OR6C1, OR6C2, OR6C3, OR6C6, OR6C65, OR6C70, OR6C74, OR6C75, OR6C76, OR6F1, OR6J1, OR6K2, OR6K3, OR6K6, OR6M1
OR6N1, OR6N2, OR6P1, OR6Q1, OR6S1, OR6T1, OR6X1, OR6Y1, OR7A10, OR7A17, OR7A2P, OR7A5, OR7C1, OR7D2, OR7D4, OR7E24, OR7G3, OR8A1, OR8B12, OR8B3, OR8B4, OR8D1, OR8D2, OR8D4, OR8G1, OR8G2P, OR8G3, OR8H1, OR8H2, OR8H3, OR8I2, OR8J1, OR8J2, OR8J3, OR8K1, OR8K3, OR8S1, OR8U3, OR8U8, OR8U9, OR9A1P, OR9A2, OR9A4, OR9G1, OR9G4, OR9G9, OR9I1, OR9K2, OR9Q1

Category: olfactory